Category: growth_factor_receptor
Organism: Homo sapiens
Source: Baccin2019, subclass

Members (43):
- ACVR1B, ACVR1C, ACVR2A, ALK, CDH10, CDH7, EGFR, ERBB2, ERBB3, ERBB4, FGFR1, FLT4, GFRA1, GFRA2, GFRA3, IGF2R, INSR, KDR, KLB, LEPR, NGFR, NOTCH1, NOTCH2, NOTCH3, NRP1, NRP2, NTRK1, NTRK2, NTRK3, PDGFRA, PDGFRB, PHEX, PROKR2, PTPRZ1, RET, SDC1, SDC2, SDC3, SDC4, SORCS3, SORT1, ST14, TSPAN1